MIRLET7A1 (microRNA let-7a-1)
Signalling relations curated in SPIKE. Organism: Homo sapiens.

- Member of: let-7a (family); let-7 (family)
- Upstream: ELAVL1 activates (+) the regulation of MYC by MIRLET7A1 by physical interaction, acting on MIRLET7A1 [Kim 2009, PMID 19574298]
- Downstream: MIRLET7A1 inhibits (-) MYC by translational regulation [Kim 2009, PMID 19574298]
- Downstream: MIRLET7A1 activates (+) the regulation of MYC by ELAVL1 by mrna stability, acting on ELAVL1 [Kim 2009, PMID 19574298]